# Chitinase 3-like-1-tmem219-interleukin-13 receptor-ligand alpha-2 signalling complex
Organism: Homo sapiens
Complex Portal accession: CPX-9184
Also called: YKL40-IGFBP-3R-IL13-IL13RA2 complex; BRP-39-TMEM219-IL13-IL13RA2 complex

Complex formed upon Chitinase-3-like protein 1 (CHI3L1) binding to interleukin-13 receptor alpha-2 (IL13RA2) by associating with TMEM219 which is a cell-death receptor for IGFBP-3 (P17936). CHI3L1 interaction with IL13RA2 through a TMEM219-dependent pathway prevents cell death by activating the MAP kinases, ERK1/2 and AKT pathways, while direct interaction with IL13RA2 results in apoptosis through activation of Wnt/beta-catenin (P35222). Functional effects of this complex is also moderated by LGALS3 (P17931), which physically interacts with IL13RA2 and CHI3L1 to compete with TMEM219 for IL13RA2 binding, thereby diminishing the anti-apoptotic role of CHI3L1. IL13RA2 also forms a complex with IL13 and TMEM219 (CPX847) which largely acts as a decoy to diminish IL13 activity. IL13RA2 N-glycosylation is a critical determinant of whether it binds CHI3L1 or IL13; CHI3L1 binding to IL13RA2 and signalling is increased if IL13RA2 N-glycosylation is diminished. CHI3L1 is a carbohydrate-binding lectin with a preference for chitin, produced by immune cells, osteoclasts, chondrocytes, smooth muscle cells, astrocytes and cancer cells upon stimulation from several interleukins including IL13, IL6, IL1B and TNF. CHI3L1 expression is inhibited by miR-24, miR-342-3p, miR-449a, miR125a-3p and miR-96-5p. CHI3L1 binding to IL13RA2 leads to inflammasome activation, melanoma metastasis, apoptosis, oxidative damage, allergic inflammation, wound healing, fibrosis, and TGFB1 production. CH3L1 also plays a key role in antipathogenic responses and is involved in stimulating disease tolerance by controlling cell death, inflammation and remodelling.

Properties: CHI3L1, the ligand component of this complex is a 40 kDa glycoprotein consisting of a (beta/alpha)x8-barrel fold with a beta+alpha domain insertion which are essential in mediating its physiological and pathological processes. CHI3L1 belongs to the glycosyl hydrolase 18 (GH 18) family, but it lacks chitinase enzymatic activity as a result of a Glu140Leu substitution. CHI3L1 does not compete with IL13 for IL13RA2 binding and there is no abrogative effect on each other’s signaling because they bind to different locations on the receptor. CHI3L1, IL13RA2 and IL13 are thought to interact to form a multimeric complex.

Gene Ontology: cytokine receptor activity (GO:0004896); apoptotic process (GO:0006915); transforming growth factor beta1 production (GO:0032905); ERK1 and ERK2 cascade (GO:0070371); receptor complex (GO:0043235)

Components:
- IL13 (Interleukin-13, UniProt P35225)
- CHI3L1 (Chitinase-3-like protein 1, UniProt P36222)
- IL13RA2 (Interleukin-13 receptor subunit alpha-2, UniProt Q14627)
- TMEM219 (Insulin-like growth factor-binding protein 3 receptor, UniProt Q86XT9)

Evidence: biological system reconstruction evidence based on inference from background scientific knowledge used in manual assertion (ECO:0005547)
References: PMID 27629921, PMID 32402213, PMID 36152905, PMID 32929074, PMID 23972995, PMID 38177294